Organism: Burkholderia mallei (strain NCTC 10229)

Sub-pathway: AMP from ADP
Step 1 of 1: Adenylate kinase, gene adk (BMA10229_A1049), UniProt A2S516, EC 2.7.4.3
  AMP + ATP = 2 ADP [RHEA:12973]
  Location: Cytoplasm
  Function: Catalyzes the reversible transfer of the terminal phosphate group between ATP and AMP. Plays an important role in cellular energy homeostasis and in adenine nucleotide metabolism.
  Evidence for the pathway: by sequence model

Sub-pathway: AMP from adenine
Step 1 of 1: Adenine phosphoribosyltransferase, gene apt (BMA10229_A1521), UniProt A2S6D4, EC 2.4.2.7
  AMP + diphosphate = 5-phospho-alpha-D-ribose 1-diphosphate + adenine [RHEA:16609]
  Location: Cytoplasm
  Function: Catalyzes a salvage reaction resulting in the formation of AMP, that is energically less costly than de novo synthesis.
  Evidence for the pathway: by sequence model

Pathway: AMP biosynthesis via salvage pathway (purine metabolism) in Burkholderia mallei (strain NCTC 10229).
